EC 1.1.1.429: (2S)-[(R)-hydroxy(phenyl)methyl]succinyl-CoA dehydrogenase (BRENDA)
Reaction: (2S)-[(R)-hydroxy(phenyl)methyl]succinyl-CoA + NAD+ = (S)-2-benzoylsuccinyl-CoA + NADH + H+
Class: Oxidoreductases > Acting on the CH-OH group of donors > With NAD+ or NADP+ as acceptor
Synonyms: (S,R)-2-(alpha-hydroxybenzyl)succinyl-CoA dehydrogenase, bbsCD
KEGG pathways: Microbial metabolism in diverse environments
MetaCyc pathways: toluene degradation to benzoyl-CoA (anaerobic)

Protein:
- Thauera aromatica [von Horsten 2022]

Natural substrates and products:
- (S)-2-benzoylsuccinyl-CoA + NADH + H+ -> (2S)-[(R)-hydroxy(phenyl)methyl]succinyl-CoA + NAD+; Thauera aromatica [von Horsten 2022]

Substrates and products:
- the enzyme does not use NADP+ as electron acceptor; Thauera aromatica [von Horsten 2022]

KM:
- 0.096 mM for (S)-2-benzoylsuccinyl-CoA (at pH 6.2 and 30°C); Thauera aromatica [von Horsten 2022]

Specific activity:
- 0.28 µmol/min/mg (crude extract, at pH 6.2 and 30°C); Thauera aromatica [von Horsten 2022]
- 0.86 µmol/min/mg (after 3.1 enrichment, at pH 6.2 and 30°C); Thauera aromatica [von Horsten 2022]

Subunits:
- heterotetramer (2 * 26000 + 2 * 28000, SDS-PAGE); Thauera aromatica [von Horsten 2022]

Crystal structure:
- sitting drop vapor diffusion method, using 0.2 M Mg (CH3COO)2, 0.1 M sodium cacodylate, pH 6.5, and 20% (w/v) PEG 8000; Thauera aromatica [von Horsten 2022]

Cloning:
- expressed in Escherichia coli BL21(DE3) cells; Thauera aromatica [von Horsten 2022]

Purification:
- DEAE column chromatography and hydroxyapatite column chromatography; Thauera aromatica [von Horsten 2022]

Names used:
- (S,R)-2-(alpha-hydroxybenzyl)succinyl-CoA dehydrogenase; Thauera aromatica [von Horsten 2022]
- bbsCD; Thauera aromatica [von Horsten 2022]

References:
[von Horsten 2022] von Horsten, S.; Lippert, M.L.; Geisselbrecht, Y.; Schuehle, K.; Schall, I.; Essen, L.O.; Heider, J. Inactive pseudoenzyme subunits in heterotetrameric BbsCD, a novel short-chain alcohol dehydrogenase involved in anaerobic toluene degradation (2022), FEBS J., 289, 1023-1042 .